Reaction: L-ala-L-asp [side 1] = L-ala-L-asp [side 2]
Mass and charge balanced. Transport between compartments.
Compounds:
- L-ala-L-asp (MNXM527714; seedM:cpd29695)

The same reaction in each source database:
- ModelSEED: L-ala-L-asp [inside] = L-ala-L-asp [outside]

Names: Dipeptide transport (ala-asp) (extracellular to periplasm); DIPEPADtex; Dipeptide transport (ala-asp)

Source identifiers: ModelSEED rxn30260
MetaNetX MNXR179184
